Reaction: formaldehyde (MNXM1364673) + NADP(+) (MNXM5) + 7-methylxanthine (MNXM628) + H2O (WATER) = H(+) (MNXM1) + O2 (MNXM735438) + NADPH (MNXM738702) + theobromine (MNXM905)
Mass and charge balanced.
Compounds:
- formaldehyde (MNXM1364673; chebi:16842), CH2O, charge 0, SMILES [H]C([H])=O
- NADP(+) (MNXM5; chebi:58349), C21H25N7O17P3, charge -3, SMILES NC(=O)C1=CC=C[N+]([C@@H]2O[C@H](COP(=O)([O-])OP(=O)([O-])OC[C@H]3O[C@@H](N4C=NC5=C4N=CN=C5N)[C@H](OP(=O)([O-])[O-])[C@@H]3O)[C@@H](O)[C@H]2O)=C1
- 7-methylxanthine (MNXM628; chebi:48991), C6H6N4O2, charge 0, SMILES CN1C=NC2=C1C(=O)NC(=O)N2
- H2O (WATER; mnx:WATER), H2O, charge 0, SMILES [H]O[H]
- H(+) (MNXM1; mnx:PROTON), H, charge 1, SMILES [H+]
- O2 (MNXM735438; chebi:15379), O2, charge 0, SMILES O=O
- NADPH (MNXM738702; chebi:57783), C21H26N7O17P3, charge -4, SMILES NC(=O)C1=CN([C@@H]2O[C@H](COP(=O)([O-])OP(=O)([O-])OC[C@H]3O[C@@H](N4C=NC5=C4N=CN=C5N)[C@H](OP(=O)([O-])[O-])[C@@H]3O)[C@@H](O)[C@H]2O)C=CC1
- theobromine (MNXM905; chebi:28946), C7H8N4O2, charge 0, SMILES CN1C=NC2=C1C(=O)NC(=O)N2C

The same reaction in each source database:
- KEGG: Theobromine + NADPH + H+ + Oxygen <=> 7-Methylxanthine + NADP+ + Formaldehyde + H2O
- Rhea: theobromine + NADPH + O2 + H(+) = 7-methylxanthine + formaldehyde + NADP(+) + H2O
- ModelSEED: NADPH + O2 + H+ + Theobromine = H2O + NADP + Formaldehyde + 7-Methylxanthine
- VMH: Nicotinamide adenine dinucleotide phosphate - reduced + O2 + h + 3,7-Dimethylxanthine => Water + Nicotinamide adenine dinucleotide phosphate + formaldehyde + 7-Methylxanthine

Names: theobromine:oxygen oxidoreductase (N3-demethylating); R07962; theobromine N3-demethylase (NADPH); methylxanthine N(3)-demethylase
EC numbers: 1.13.12.-; 1.14.13.179 (methylxanthine N(3)-demethylase)
Source identifiers: KEGG R07962, Rhea 36287, ModelSEED rxn07752, VMH THBROR
MetaNetX MNXR111545
